# ANAPC1
Type: protein
Organism: Homo sapiens
Identifier: Q9H1A4
Protein name: Anaphase-promoting complex subunit 1

Curated causal relations that act on it:
1. CDK1 (Cyclin-dependent kinase 1) up-regulates ANAPC1 by phosphorylation at Ser355 (AALSRAHsPALGVHS).
  Evidence (PMID 14657031; Homo sapiens): Apc activation is thought to depend on apc phosphorylation and cdc20 binding. We have identified 43 phospho_sites on apc of which at least 34 are mitosis specific. Of these, 32 sites are clustered in parts of apc1 and the tetratricopeptide repeat (tpr) subunits cdc27, cdc16, cdc23 and apc7. In vitro, at least 15 of the mitotic phospho_sites can be generated by cyclin_dependent kinase 1 (cdk1), and 3 by polo_like kinase 1 (plk1). Apc phosphorylation by cdk1, but not by plk1, is sufficient for increased cdc20 binding and apc activation
2. PLK1 (Serine/threonine-protein kinase PLK1) up-regulates ANAPC1 by phosphorylation at Ser355 (AALSRAHsPALGVHS).
  Evidence (PMID 14657031; Homo sapiens): Our analysis revealed an unexpected and unprecedented complexity of mitotic phosphorylation sites and suggests that other kinases than cdk1 and plk1 also contribute to apc phosphorylation.